# trimeric autotransporter adhesin
KEGG ortholog K21449
Symbol: ata, sadA, emaA

Functional classification
  KEGG Orthology (KO) > Brite Hierarchies > Protein families: signaling and cellular processes > Transporters
  Transporters > Other transporters > Pores ion channels

Cross-references
  TC: 1.B.40.2

References
  Bentancor LV et al. Identification of Ata, a multifunctional trimeric autotransporter of Acinetobacter baumannii. J Bacteriol 194:3950-60 (2012) doi:10.1128/JB.06769-11
  Mintz KP. Identification of an extracellular matrix protein adhesin, EmaA, which mediates the adhesion of Actinobacillus actinomycetemcomitans to collagen. Microbiology 150:2677-88 (2004) doi:10.1099/mic.0.27110-0
  Raghunathan D et al. SadA, a trimeric autotransporter from Salmonella enterica serovar Typhimurium, can promote biofilm formation and provides limited protection against infection. Infect Immun 79:4342-52 (2011) doi:10.1128/IAI.05592-11
  Valle J et al. UpaG, a new member of the trimeric autotransporter family of adhesins in uropathogenic Escherichia coli. J Bacteriol 190:4147-61 (2008) doi:10.1128/JB.00122-08
